Organism: Lacticaseibacillus casei (Lactobacillus casei)

Member: Thymidylate synthase, gene thyA, UniProt P00469, EC 2.1.1.45
  dUMP + (6R)-5,10-methylene-5,6,7,8-tetrahydrofolate = 7,8-dihydrofolate + dTMP [RHEA:12104]
  Location: Cytoplasm
  Function: Catalyzes the reductive methylation of 2'-deoxyuridine-5'-monophosphate (dUMP) to 2'-deoxythymidine-5'-monophosphate (dTMP) while utilizing 5,10-methylenetetrahydrofolate (mTHF) as the methyl donor and reductant in the reaction, yielding dihydrofolate (DHF) as a by-product. This enzymatic reaction provides an intracellular de novo source of dTMP, an essential precursor for DNA biosynthesis.
  Evidence for the pathway: by sequence model

Pathway: dTTP biosynthesis (pyrimidine metabolism) in Lacticaseibacillus casei (Lactobacillus casei).
